Pax1 (paired box 1)
Mus musculus, TRRUST v2

Content: regulatory links found by sentence-based text mining and checked by hand

Targets, direction not stated (2):
- Nkx3-2 (NK3 homeobox 2): PMID 23851939
- Pdgfra (platelet derived growth factor receptor, alpha polypeptide): PMID 9826722
